Minocycline
Rodentia, Comparative Toxicogenomics Database, MeSH D008911

Minocycline results in decreased activity of protein:
- CASP1, CASP3, NOS2 (PMID 15159491)
